The Endosomal Sorting Complexes Required for Transport III (ESCRT-III) Family (TC 3.A.31)

Transporter Classification Database family. Class 3: Primary Active Transporters; subclass 3.A: P-P-bond-hydrolysis-driven transporters. Superfamily: AAA-ATPase Superfamily.

The Endosomal Sorting Complexes Required for Transport (ESCRT) Family

Four distinct ESCRT protein complexes have been identified, each orchestrating a discrete step in multivesicular body (MVB) vesicle formation (Babst 2011). ESCRT-0, together with flat clathrin coats, forms a protein network on endosomal membranes, capturing ubiquitinated cargo proteins and initiating their sorting into the MVB pathway. ESCRT-I binds to both ESCRT-0 and to ubiqutinated cargo proteins, suggesting that it functions as an additional cargo sorting system. ESCRT-I also interacts with ESCRT-II, which is important for downstream ESCRT-II functions, specifically in initiating ESCRT-III recruitment and assembly. ESCRT-III is comprised of several subunits, a subset of which forms linear polymers that have been implicated in cargo trapping, membrane deformation and vesicle abscission. The final step of MVB vesicle formation requires the Vps4 complex. This ATPase dissociates ESCRT-III, which is essential for the recycling of the ESCRT machinery for subsequent rounds of sorting and may also be involved in the scission of the forming vesicle (Babst 2011). A conserved ubiquitin- and ESCRT-dependent pathway internalizes human lysosomal membrane proteins for degradation (Zhang et al. 2021). The human ESCRT-III protein, VPS4, but not CHMP4B or CHMP2B, is pathologically increased in familial and sporadic ALS neuronal nuclei (Coyne and Rothstein 2021). Toxoplasma gondii exploits the host ESCRT machinery for parasite uptake of host cytosolic proteins (Rivera-Cuevas et al. 2021). The five complexes, according to Babst, 2011 consist of the following proteins:

ESCRT0, Vps27 and Hse1 ESCRT1, Vps23, 28, 37, and Mnb12 ESCRT2, Vp[s22, 25 and 36 ESCRT3, Vsp2, 20 and 24 and Snf7 Vps4 complex, Vps4, Vta1, Did2, Vps60 and Ist1

The endosomal sorting complexes required for transport (ESCRTs) catalyze reverse-topological scission from the inner face of membrane necks in HIV budding, multivesicular endosome biogenesis, cytokinesis, and other pathways. Schöneberg et al. 2018 encapsulated ESCRT-III subunits, Snf7, Vps24, and Vps2 and the AAA+ ATPase, Vps4, in giant vesicles from which membrane nanotubes reflecting the correct topology of scission could be pulled. Upon ATP release, this system generates forces within the nanotubes that leads to membrane scission in a manner dependent upon Vps4 catalytic activity and Vps4 coupling to the ESCRT-III proteins. Imaging of scission revealed Snf7 and Vps4 puncta within nanotubes whose presence followed ATP release, correlated with force generation and nanotube constriction, and preceded scission. These observations verified long-standing predictions that ATP-hydrolyzing assemblies of ESCRT-III and Vps4 sever membranes (Schöneberg et al. 2018). The reformation of sealed nuclei after cell division requires ESCRTs and LEM2, a transmembrane ESCRT adaptor (von Appen et al. 2020). The ability of LEM2 to condense on microtubules governs the activation of ESCRTs and coordinates spindle disassembly (von Appen et al. 2020). ESCRT-III/Vps4 controls heterochromatin-nuclear envelope attachments (Pieper et al. 2020). Cytotoxic T lymphocytes secrete perforin (TC# 1.C.39.2.1), and ESCRT proteins drive membrane remodeling and scission events, protecting tumor cells (Ritter et al. 2022).

The ESCRT III complex consists of at least 18 proteins and is required for the sorting and concentration of proteins resulting in the entry of these proteins into the invaginating vesicles of the multivesicular body (Babst et al. 2002). The sequential action of ESCRT-0, -I, and -II together with the ordered assembly of ESCRT-III links membrane invagination to cargo sorting. Membrane scission in the neck of the growing vesicle releases mature, cargo-laden vesicles into the lumen (Buchkovich et al. 2013, Adell et al. 2014). ESCRT-III is critical for late steps in MVB sorting, such as membrane invagination and final cargo sorting and recruitment of late-acting components of the sorting machinery (Adell et al. 2014). SNF7 is the most abundant ESCRT-III subunit which forms membrane-sculpting filaments with 30 Å periodicity and an exposed cationic membrane-binding surface (Tang et al. 2015). Its activation requires a prominent conformational rearrangement to expose protein-membrane and protein-protein interfaces. SNF7 filaments then form spirals that may function as spiral springs (Chiaruttini et al. 2015). The elastic expansion of compressed SNF7 spirals generates an area difference between the two sides of the membrane, and thus, curvature, which could be the origin of membrane deformation leading eventually to fission. SNF7 recruits BRO1, which in turn recruits DOA4, which deubiquitinates cargos before their enclosure within MVB vesicles (Amerik et al. 2000, Kim et al. 2005). ESCRT-III is also recruited to the nuclear envelope (NE) by integral INM proteins to surveil and clear defective nuclear pore complex (NPC) assembly intermediates to ensure the fidelity of NPC assembly (Webster et al. 2014).Vsp4 is an ATPase that provides the force generation and membrane scission by ESCRT-III (Schöneberg et al. 2018).

As noted above, the sorting of transmembrane proteins (e.g., cell surface receptors) into the multivesicular body (MVB) pathway to the lysosomal/vacuolar lumen requires the function of the ESCRT protein complexes. The soluble coiled-coil-containing proteins Vps2, Vps20, Vps24, and Snf7 are recruited from the cytoplasm to endosomal membranes where they oligomerize into a protein complex, ESCRT-III. ESCRT-III contains two functionally distinct subcomplexes. The Vps20-Snf7 subcomplex binds to the endosomal membrane, in part via the myristoyl group of Vps20. The Vps2-Vps24 subcomplex binds to the Vps20-Snf7 complex and thereby serves to recruit additional cofactors to this site of protein sorting. Evidence for a role for ESCRT-III in sorting and/or concentration of MVB cargoe has been forthcoming (Babst et al. 2002). MBV vesicle -formation may be ESCRT or non-ESCRT mediated. (Babst 2011). LAPTM4alpha (TC# 2.A.74.1.1) is targeted from the Golgi to late endosomes/lysosomes in a manner dependent on the E3 ubiquitin ligase Nedd4-1 and ESCRT proteins (Hirota et al. 2021). Endofin (TC# 8.A.136.1.13) is required for HD-PTP and ESCRT-0 interdependent endosomal sorting of ubiquitinated transmembrane cargoes (Kazan et al. 2021). Differences in M polyprotein processing across orthobunyaviruses, indicate that Golgi and ESCRT functions are required for glycoprotein secretion, and identify CHMP6 as an ESCRT-III component that interacts with OROV glycoproteins (Barbosa et al. 2023).

The ESCRT machinery drives membrane scission for diverse cellular functions that require budding away from the cytosol, including cell division and transmembrane receptor trafficking and degradation. The ESCRT machinery is also hijacked by retroviruses, such as HIV-1, to release virions from infected cells. The ESCRT machinery initiates virus abscission by scaffolding early-acting ESCRT-I within the head of the budding virus (Hoffman et al. 2019). In certaion archaea such as Sulfolobus acidocaldarius, the proteasome controls ESCRT-III-mediated cell division (Tarrason Risa et al. 2020). Lethal giant discs (Lgd)/CC2D1 is required for the full activity of the ESCRT machinery (Baeumers et al. 2020). ESCRTs (endosomal sorting complexes in retrograde transport) exert diverse membrane remodeling and repair functions in cells. Hakala and Roux 2023 discussed a paper by Stempels et al. 2023 describing a novel type of ESCRT-III structure in migrating macrophages and dendritic cells, suggesting a novel, cell type-specific function for this complex.